Recon3D: Beta-Alanine metabolism
Organism: Homo sapiens
14 reactions and 22 genes.

1. 3-Hydroxyisobutyryl-Coenzyme A Hydrolase, EC 3.1.2.4
   H2O + 3-Hydroxypropanoyl Coenzyme A => H+ + CoA + 3-Hydroxypropionate  (cytosol)
   Genes: HIBCH or HIBCH
   Evidence: PMID 8824301

2. Beta-Aminopropion Aldehyde:NAD+ Oxidoreductase, Mitochondrial, EC 1.5.1.12
   H2O + NAD+ + Beta-Aminopropion Aldehyde => 2 H+ + NADH + Beta-Alanine  (mitochondrion)
   Genes: ALDH4A1 or ALDH2 or ALDH4A1 or ALDH1B1

3. 3-Aminopropanoate:2-Oxoglutarate Aminotransferase, Mitochondrial, EC 2.6.19.4
   2-Oxoglutarate + Beta-Alanine <=> L-Glutamate + 3-Oxopropanoate  (mitochondrion)
   Genes: ABAT or ABAT
   Evidence: PMID 15304357

4. Propenoyl Coenzyme A Hydrolase, Mitochondrial, EC 4.2.1.17
   H2O + Acryloyl Coenzyme A => 3-Hydroxypropanoyl Coenzyme A  (mitochondrion)
   Genes: (ECHS1) or (HADHA and HADHB) or (AUH) or (EHHADH)
   Evidence: PMID 8824301
   Note: SAB made up name because name in KEGG seemed wrong. in vitro assay

5. Propenoyl Coenzyme A Hydrolase, Peroxisomal, EC 4.2.1.17
   H2O + Acryloyl Coenzyme A => 3-Hydroxypropanoyl Coenzyme A  (peroxisome)
   Genes: EHHADH
   Evidence: PMID 8188243
   Note: SAB made up name because name in KEGG seemed wrong

6. Aspartate 1-Decarboxylase, EC 4.1.1.15
   H+ + L-Aspartate => CO2 + Beta-Alanine  (cytosol)
   Genes: GAD1 or GAD1
   Note: The E. coli enzyme contains a pyruvoyl group.

7. L-Histidine:Beta-Alanine Ligase (AMP-Forming), EC 6.3.2.11
   ATP + Beta-Alanine + L-Histidine => H+ + AMP + Diphosphate + Carnosine  (cytosol)
   Genes: CARNS1
   Evidence: PMID 448355, 487087

8. Nalpha- (Beta-Alanyl)-L-Histidine Hydrolase Ir, EC 3.4.13.3
   H2O + Carnosine => Beta-Alanine + L-Histidine  (cytosol)
   Genes: CNDP1 or CNDP2
   Evidence: PMID 4026801
   Note: NAME        Nalpha-(beta-alanyl)-L-histidine hydrolase DEFINITION  Carnosine + H2O <=> beta-Alanine + L-Histidine SAB made irreversible for human

9. Non-Specific Polyamine Oxidase, EC 1.5.3.17
   H2O + Oxygen + Spermine => Beta-Aminopropion Aldehyde + Hydrogen Peroxide + Spermidine  (cytosol)

10. Beta-Aminopropion Aldehyde:NAD+ Oxidoreductase, EC 1.2.1.36
   H2O + Beta-Aminopropion Aldehyde + NAD+ => 2 H+ + NADH + Beta-Alanine  (cytosol)
   Genes: ALDH1A2 or ALDH7A1 or ALDH1A1 or ALDH3A2 or ALDH1A2 or ALDH9A1 or ALDH1A2
   Evidence: PMID 12586697

11. Aldehyde Dehydrogenase (NAD+), EC 1.2.1.3
   H2O + Beta-Aminopropion Aldehyde + NADP+ => 2 H+ + NADPH + Beta-Alanine  (cytosol)
   Genes: ALDH3A2 or ALDH2 or ALDH1B1 or ALDH9A1 or ALDH7A1

12. Spermidine: (Acceptor) Oxidoreductase, EC 1.5.99.6
   H2O + Oxygen + Spermidine => Trimethylenediaminium + Hydrogen Peroxide + 4-Aminobutanal  (cytosol)
   Evidence: PMID 10657958

13. 1, 3-Diaminopropane:Oxygen Oxidoreductase (Deaminating), EC 1.4.3.6
   Trimethylenediaminium + H2O + Oxygen => Beta-Aminopropion Aldehyde + Hydrogen Peroxide + Ammonium  (cytosol)
   Genes: AOC3 or AOC1 or AOC2 or AOC2
   Evidence: PMID 15035803, 8920635, 9653080

14. Aminobutyraldehyde Dehydrogenase, EC 1.2.1.19
   H2O + NAD+ + 4-Aminobutanal => 2 H+ + NADH + 4-Aminobutanoate  (cytosol)
   Genes: ALDH9A1
   Evidence: PMID 8786138

Genes: AOC3, AOC1, AOC2, HIBCH, ABAT, ALDH1A2, ALDH7A1, ALDH1A1, ALDH3A2, ALDH9A1, ALDH4A1, ALDH2, ALDH1B1, CNDP1, CNDP2, ECHS1, HADHA, HADHB, AUH, EHHADH, CARNS1, GAD1